MetaCyc pathway: sesamin biosynthesis

14 reactions in ModelSEED biochemistry, ordered through shared intermediates.

1. rxn25062 | RXN-8677.c | O2 + 2 H+ + 2 Coniferol => 2 H2O + (+)-Pinoresinol | EC 1.10.3.-
2. rxn25077 | RXN-8695.c | NADPH + O2 + H+ + (+)-Pinoresinol => 2 H2O + NADP + (+)-piperitol | EC 1.14.13.-
3. rxn25078 | RXN-8696.c | NADPH + O2 + H+ + (+)-piperitol => 2 H2O + NADP + (+)-sesamin | EC 1.14.13.-
4. rxn25085 | RXN-8705.c | O2 + 2 H+ + (+)-sesamin => H2O + (+)-sesamolin | EC 1.-.-.-
5. rxn42531 | unnamed reaction | H2O2 + 2 Coniferol => 2 H2O + 2 coniferyl alcohol radical
6. rxn45191 | unnamed reaction | 2 coniferyl alcohol radical <=> (+)-Pinoresinol
7. rxn41588 | unnamed reaction | O2 + (+)-Pinoresinol + Reduced flavin <=> 2 H2O + H+ + Flavin + (+)-piperitol | EC 1.14.19.74
8. rxn25083 | RXN-8703.c | O2 + 2 H+ + (+)-piperitol => H2O + (+)-sesamolinol | EC 1.-.-.-
9. rxn25084 | RXN-8704.c | O2 + 2 H+ + (+)-sesamolinol => 2 H2O + (+)-sesamolin | EC 1.-.-.-
10. rxn44807 | unnamed reaction | O2 + 4 Coniferol => 2 H2O + 4 coniferyl alcohol radical
11. rxn42612 | unnamed reaction | O2 + 2 (+)-sesamin => 2 (+)-sesamolin
12. rxn42906 | unnamed reaction | O2 + Reduced flavin + (+)-piperitol <=> 2 H2O + H+ + Flavin + (+)-sesamin
13. rxn44078 | unnamed reaction | O2 + 2 (+)-sesamolinol => 2 H2O + 2 (+)-sesamolin
14. rxn46970 | unnamed reaction | O2 + 2 (+)-piperitol => 2 (+)-sesamolinol

Classes: Lignan Biosynthesis; Phenylpropanoid Derivative Biosynthesis; Secondary Metabolite Biosynthesis